NME6 (Homo sapiens): relations recorded in KEGG
The pairs below are inferred automatically from reactions and complexes. Any citations are for those, not for the pair itself.

NME6 catalyses a step that follows the step catalysed by AACS [PMID 7061426, 7150652, 8717435, 16906315]; AARS2; AK3; CARNS1; CARS2; DARS1; FARSA; GARS1; HARS2; IARS1; IARS2; KARS1; KYAT3; LARS2; MARS1; NARS1; NPL; NUDT12; PARS2; RARS1; RARS2; SARS1; SARS2; TARS2; VARS1.
NME6 catalyses a step that follows the step catalysed by WARS2; YARS2.
NME6 catalyses a step that precedes the step catalysed by CARNS1; NANS [PMID 8967971, 10585400, 10749855].